ITGA6-AS1 (Homo sapiens): relations recorded in Comparative Toxicogenomics Database

ITGA6-AS1 is affected by sodium arsenite [PMID 34032870].